Organism: Escherichia coli O1:K1 / APEC

Member: 7-cyano-7-deazaguanine synthase, gene queC (Ecok1_04090), UniProt A1A8B3, EC 6.3.4.20
  7-carboxy-7-carbaguanine + NH4(+) + 2 ATP => 7-cyano-7-carbaguanine + 2 AMP + 2 diphosphate + 2 H(+) [RHEA:27982]
  7-carboxy-7-carbaguanine + ATP + H(+) => 7-carboxyadenylyl-7-carbaguanine + diphosphate [RHEA:85175]
  7-carboxyadenylyl-7-carbaguanine + NH4(+) => 7-amido-7-carbaguanine + AMP + 2 H(+) [RHEA:85179]
  7-amido-7-carbaguanine + ATP => 7-iminomethyladenylyl-7-carbaguanine + diphosphate [RHEA:85183]
  7-iminomethyladenylyl-7-carbaguanine => 7-cyano-7-carbaguanine + AMP + H(+) [RHEA:85187]
  Cofactors: Zn(2+)
  Evidence for the pathway: by sequence model

Pathway: 7-cyano-7-deazaguanine biosynthesis (purine metabolism) in Escherichia coli O1:K1 / APEC.
